Organism: Escherichia coli O45:K1 (strain S88 / ExPEC)

Member: Phosphate acyltransferase, gene plsX (ECS88_1104), UniProt B7MJ77, EC 2.3.1.274
  a fatty acyl-[ACP] + phosphate = an acyl phosphate + holo-[ACP] [RHEA:42292]
  Location: Cytoplasm
  Function: Catalyzes the reversible formation of acyl-phosphate (acyl-PO(4)) from acyl-[acyl-carrier-protein] (acyl-ACP). This enzyme utilizes acyl-ACP as fatty acyl donor, but not acyl-CoA.
  Evidence for the pathway: by sequence model
Member: Glycerol-3-phosphate acyltransferase, gene plsY (ECS88_3457), UniProt B7MAZ5, EC 2.3.1.15, 2.3.1.n5
  sn-glycerol 3-phosphate + an acyl-CoA = a 1-acyl-sn-glycero-3-phosphate + CoA [RHEA:15325]
  a fatty acyl-[ACP] + sn-glycerol 3-phosphate = a 1-acyl-sn-glycero-3-phosphate + holo-[ACP] [RHEA:42300]
  Location: Cell inner membrane; Multi-pass membrane protein
  Function: Catalyzes the transfer of an acyl group from acyl-ACP to glycerol-3-phosphate (G3P) to form lysophosphatidic acid (LPA). This enzyme can also utilize acyl-CoA as fatty acyl donor, but not acyl-PO(4).
  Evidence for the pathway: by sequence model

Pathway: phospholipid metabolism (lipid metabolism) in Escherichia coli O45:K1 (strain S88 / ExPEC).
